Organism: Bos taurus
Type: enzyme
EC: 2.7.1.137, 2.7.1.153, 2.7.11.1
General function: Involved in ATP binding
Specific function: Phosphoinositide-3-kinase (PI3K) that phosphorylates PtdIns (Phosphatidylinositol), PtdIns4P (Phosphatidylinositol 4-phosphate) and PtdIns(4,5)P2 (Phosphatidylinositol 4,5-bisphosphate) to generate phosphatidylinositol 3,4,5-trisphosphate (PIP3). PIP3 plays a key role by recruiting PH domain-containing proteins to the membrane, including AKT1 and PDPK1, activating signaling cascades involved in cell growth, survival, proliferation, motility and morphology. Participates in cellular signaling in response to various growth factors. Involved in the activation of AKT1 upon stimulation by receptor tyrosine kinases ligands such as EGF, insulin, IGF1, VEGFA and PDGF. Involved in signaling via insulin-receptor substrate (IRS) proteins. Essential in endothelial cell migration during vascular development through VEGFA signaling, possibly by regulating RhoA activity. Required for lymphatic vasculature development, possibly by binding to RAS and by activation by EGF and FGF2, but not by PDGF. Regulates invadopodia formation through the PDPK1-AKT1 pathway. Participates in cardiomyogenesis in embryonic stem cells through a AKT1 pathway. Participates in vasculogenesis in embryonic stem cells through PDK1 and protein kinase C pathway (By similarity). Also has serine-protein kinase activity: phosphorylates PIK3R1 (p85alpha regulatory subunit), EIF4EBP1 and HRAS. Plays a role in the positive regulation of phagocytosis and pinocytosis (By similarity).

Pathways:
CXCR4 Signaling Pathway (SMP0120933); Fc Epsilon Receptor I Signaling in Mast Cells (SMP0108186); Inositol Metabolism (SMP0087242); Insulin Signalling (SMP0108189); Intracellular Signalling Through Adenosine Receptor A2a and Adenosine (SMP0108174); Intracellular Signalling Through Adenosine Receptor A2b and Adenosine (SMP0108178); Leucine Stimulation on Insulin Signaling (SMP0108000); Phosphatidylinositol Phosphate Metabolism (SMP0087258); Phospholipase C Signaling Pathway (SMP0100480); Phospholipase C Signaling Pathway (SMP0108209); T Cell Receptor Signaling Pathway (SMP0120935)

Associated metabolites:
ADP

Protein: Phosphatidylinositol-4,5-bisphosphate 3-kinase catalytic subunit alpha isoform (gene PIK3CA, UniProt P32871, BMDBP01163)